N-acetylaspartate deficiency
KEGG disease H02800
Category: Inherited metabolic disorder

N-acetylaspartate deficiency (NACED) is a very rare disorder characterized by the absence of brain N-acetylaspartate (NAA) with truncal ataxia, marked developmental delay, seizures, and secondary microcephaly. NAA is a brain-specific molecule, that is essentially present in neurons. The mutation in NAT8L has been reported in the patient with NACED. It has been suggested that NAT8L, a neuron-specific protein, is responsible for NAA synthesis.

Genes
* NAT8L (N-acetyltransferase 8 like)

Classification
* Human diseases in ICD-11 classification > 05 Endocrine, nutritional or metabolic diseases > Metabolic disorders > Inborn errors of metabolism > 5C50  Inborn errors of amino acid or other organic acid metabolism

Cross-references
* ICD-11: 5C50.Y
* OMIM: 614063

References
* Boltshauser E et al. Follow-up of a child with hypoacetylaspartia. Neuropediatrics 35:255-8 (2004) doi:10.1055/s-2004-821036
* Wiame E et al. Molecular identification of aspartate N-acetyltransferase and its mutation in hypoacetylaspartia. Biochem J 425:127-36 (2010) doi:10.1042/BJ20091024
